MNXR180208: TR_met242_c_m

Reaction: 2-(1-hydroxyethyl)thiamine diphosphate (MNXM1705) [side 1] = 2-(1-hydroxyethyl)thiamine diphosphate (MNXM1705) [side 2]
Mass and charge balanced. Transport between compartments.

The same reaction in each source database:
- ModelSEED rxn32729 (TR_met242_c_m): 2-Hydroxyethyl-ThPP [inside] = 2-Hydroxyethyl-ThPP [outside]
